MNXR121268: reaction in the MetaNetX namespace

Reaction: a [DNA ligase]-N6-(5'-adenylyl)-L-lysine (MNXM162645) + H(+) (MNXM1) + phosphate (MNXM9) = a [DNA ligase]-L-lysine (MNXM162742) + ADP (MNXM40333)
Mass and charge balanced.
Compounds:
- a [DNA ligase]-N6-(5'-adenylyl)-L-lysine (MNXM162645; metacycM:DNA-Ligase-L-lysine-adenylate), C16H23N7O7P*2, charge -1, SMILES [*]N[C@@H](CCCCNP(=O)([O-])OC[C@H]1O[C@@H](N2C=NC3=C(N)N=CN=C32)[C@H](O)[C@@H]1O)C([*])=O
- H(+) (MNXM1; mnx:PROTON), H, charge 1, SMILES [H+]
- phosphate (MNXM9; chebi:43474), HO4P, charge -2, SMILES [H]OP(=O)([O-])[O-]
- a [DNA ligase]-L-lysine (MNXM162742; metacycM:DNA-Ligase-L-lysine), C6H13N2O*2, charge 1, SMILES [*]N[C@@H](CCCC[NH3+])C([*])=O
- ADP (MNXM40333; chebi:456216), C10H12N5O10P2, charge -3, SMILES NC1=NC=NC2=C1N=CN2[C@@H]1O[C@H](COP(=O)([O-])OP(=O)([O-])[O-])[C@@H](O)[C@H]1O

The same reaction in each source database:
- MetaCyc RXN-17924: ADP + a [DNA ligase]-L-lysine => a [DNA ligase]-N6-(5'-adenylyl)-L-lysine + phosphate + H+
